MNXR97476: Dipeptide transport via ABC system ala his

Reaction: Ala His [side 1] + H(+) [side 1] + ADP [side 1] + phosphate [side 1] = Ala His [side 2] + ATP [side 1] + H2O [side 1]
Mass and charge balanced. Transport between compartments.
Compounds:
- Ala His (MNXM163729; biggM:ala_L_his__L)
- H(+) (MNXM1; mnx:PROTON), H, charge 1, SMILES [H+]
- ADP (MNXM40333; chebi:456216), C10H12N5O10P2, charge -3, SMILES NC1=NC=NC2=C1N=CN2[C@@H]1O[C@H](COP(=O)([O-])OP(=O)([O-])[O-])[C@@H](O)[C@H]1O
- phosphate (MNXM9; chebi:43474), HO4P, charge -2, SMILES [H]OP(=O)([O-])[O-]
- ATP (MNXM3; chebi:30616), C10H12N5O13P3, charge -4, SMILES NC1=NC=NC2=C1N=CN2[C@@H]1O[C@H](COP(=O)([O-])OP(=O)([O-])OP(=O)([O-])[O-])[C@@H](O)[C@H]1O
- H2O (WATER; mnx:WATER), H2O, charge 0, SMILES [H]O[H]

The same reaction in each source database:
- BiGG DIPEPabc5 (Dipeptide transport via ABC system ala his): ADP C10H12N5O10P2 [cytosol] + H+ [cytosol] + Phosphate [cytosol] + Ala His C9H14N4O3 [cytosol] = ATP C10H12N5O13P3 [cytosol] + H2O H2O [cytosol] + Ala His C9H14N4O3 [extracellular]
